MNXR113739: reaction in the MetaNetX namespace

Reaction: 7-oxoheptanoic acid (MNXM4423) = 7-Mercaptoheptanoic acid (MNXM5029)
Not balanced or not checked.

The same reaction in each source database:
- KEGG R10397: 7-Oxoheptanoic acid <=> 7-Mercaptoheptanoic acid
- ModelSEED rxn40206: 7-oxoheptanoic acid = 7-mercaptoheptanoic acid
